Mitochondrial dysfunction in gliomas- Evasion of Apoptosis: Impaired mitochondrial function due to the genomic mutations in mtDNA leads to impaired function of electron transport chain thus enhancing generation of ROS
Mitochondrial Dysfunction in Gliomas: Pharmacotherapeutic Potential of Natural Compounds. Lalita Guntuku, et al. Curr Neuropharmacol. 2016 Aug;14(6):567-583. PMC4981742, F1

Mitochondrial dysfunction in gliomas- Evasion of Apoptosis: Impaired mitochondrial function due to the genomic mutations in mtDNA leads to impaired function of electron transport chain thus enhancing generation of ROS. This elevated cellular oxidative stress leads to the damage of nuclear genome resulting in activation of p53. This process in turn promotes P53 mediated generation of apoptotic response through release of p53 up regulated modulator of apoptosis (PUMA) and Bcl-2 homology domain 3 proteins (BH3) which acts on Bcl2 family apoptotic proteins Bax, Bak and mitochondria mediated apoptotic events. However, gliomas with enhanced growth factor signaling through RTKs results in PI3K/ Akt pathway activation that causes MDM2 mediated degradation of P53. Glioma cells harboring P53 mutations are also resistant to the ROS mediated apoptotic pathway. As glioma cells preferentially generate energy through the glycolysis over krebs cycle, they generate large amounts of pyruvate, and it becomes lactate under hypoxic conditions generating chronic inflammatory state that leads to upregulation of TNF-alpha, TRAIL. These ligands trigger apoptosis through activating caspase 8 by death receptor pathway. Enhanced PI3K/Akt activated signaling blocks this extrinsic pathway through mTOR mediated inhibition.

Automatic matches of the figure's words to Homo sapiens gene names (unchecked): EGF, MTOR, MDM2, BAX, APAF1
